MNXR147072: reaction in the MetaNetX namespace

Reaction: glyceraldehyde 3-phosphate (MNXM1372044) + NADPH (MNXM738702) = H(+) (MNXM1) + NADP(+) (MNXM5) + sn-glycerol 3-phosphate (MNXM66)
Mass and charge balanced.
Compounds:
- glyceraldehyde 3-phosphate (MNXM1372044; chebi:17138), C3H7O6P, charge 0, SMILES O=CC(O)COP(=O)(O)O
- NADPH (MNXM738702; chebi:57783), C21H26N7O17P3, charge -4, SMILES NC(=O)C1=CN([C@@H]2O[C@H](COP(=O)([O-])OP(=O)([O-])OC[C@H]3O[C@@H](N4C=NC5=C4N=CN=C5N)[C@H](OP(=O)([O-])[O-])[C@@H]3O)[C@@H](O)[C@H]2O)C=CC1
- H(+) (MNXM1; mnx:PROTON), H, charge 1, SMILES [H+]
- NADP(+) (MNXM5; chebi:58349), C21H25N7O17P3, charge -3, SMILES NC(=O)C1=CC=C[N+]([C@@H]2O[C@H](COP(=O)([O-])OP(=O)([O-])OC[C@H]3O[C@@H](N4C=NC5=C4N=CN=C5N)[C@H](OP(=O)([O-])[O-])[C@@H]3O)[C@@H](O)[C@H]2O)=C1
- sn-glycerol 3-phosphate (MNXM66; chebi:57597), C3H7O6P, charge -2, SMILES O=P([O-])([O-])OC[C@H](O)CO
EC numbers: 1.1.1.2 (alcohol dehydrogenase (NADP(+))); 1.1.1.21 (aldose reductase); 1.3.1.20 (trans-1,2-dihydrobenzene-1,2-diol dehydrogenase)

The same reaction in each source database:
- SABIO-RK 10441: H+ + NADPH + Glyceraldehyde 3-phosphate = NADP+ + sn-Glycerol 3-phosphate
